Yeast as a Model to Find New Drugs and Drug Targets for VPS13-Dependent Neurodegenerative Diseases
Yeast as a Model to Find New Drugs and Drug Targets for VPS13-Dependent Neurodegenerative Diseases. Joanna Kaminska, et al. Int J Mol Sci. 2022 May;23(9):5106. PMC9104724, F4

The calmodulin–calcineurin pathway and its impact on yeast growth in the presence of SDS stress. Partial inhibition of calcineurin (Cnb1 + Cna1/Cmp2) activity suppresses the SDS-hypersensitivity of vps13Δ cells. Multicopy suppressors MYO3-N and RCN2 act by titrating calmodulin or blocking the activity of Cmp2 catalytic subunit, respectively. Chemical suppressors EGTA and FK-506 act by chelating the calcium ions required for calmodulin and calcineurin activities or inhibiting total calcineurin activity, respectively. As full inhibition of calcineurin activity is toxic in the presence of SDS stress, both chemical suppressors must be used in moderate concentration, indicated by dashed lines. Figure is based on results presented in Soczewka et al. 2019 and Wardaszka et al. 2021 [,].

Possible Homo sapiens genes, matched automatically to the figure's text: RCN2, SDS, CNA1
